# Gphb5
Organism: Mus musculus
Protein name: Glycoprotein hormone beta-5

Receptors in cell-cell communication lists:
1. Tshr (Thyrotropin receptor): listed by ConnectomeDB2025, LIANA mouse consensus; inferred from the human pair; PMID 16210345